Pathway figure: Metabolic profiling of Alzheimer's disease brains
Paper: Metabolic profiling of Alzheimer's disease brains. Koichi Inoue, et al. Sci Rep. 2013;3:2364. PMC3734482, F4
Automatic matches of the figure's words to Homo sapiens gene names (unchecked): SAT1

Caption: Our results indicate increased SPD, SPM, PUT, Ac-SPD and Ac-SPM without a change of ORN in AD pathology. One theory suggests that the NMDA receptor excitotoxicity is caused by an excess of SPD and SPM due to ODC activity induced by plaque and/or tangle deposition in specific brain regions.
